Pathway figure: Putative coumarins biosynthetic pathway in P
Paper: Integration of a Decrescent Transcriptome and Metabolomics Dataset of Peucedanum praeruptorum to Investigate the CYP450 and MDR Genes Involved in Coumarins Biosynthesis and Transport. Yucheng Zhao, et al. Front Plant Sci. 2015;6:996. PMC4674560, F1

Caption: Putative coumarins biosynthetic pathway in P. praeruptorum. The three stages of proposed biosynthetic pathways: formation of coumarins core (red box), prenylation, hydroxylation, and cyclization (green box) and structure modifications. PAL, phenylalanine ammonia lyase; C4H, cinnamate 4-hydroxylase; 4CL, 4-coumarate: coenzyme A ligase; HCT, hydroxycinnamoyl CoA shikimate/quinate hydroxycinnamoyl transferase; CCoAOMT, caffeoyl-CoA O-methyltransferase; C3H, p-coumarate 3-hydroxylase; CA2H, caffeic acid 2-hydroxylase; CAOMT, caffeic acid O-methyltransferase; O-MT, O-methyl-transferase; GT, glycosyltransferase; C2'H, Cinnamic acid 2′-hydroxylase; F6'H, feruloyl-CoA 6′-hydroxylase; U-6-P, Umbelliferone 6-prenyltransferase; U-8-P, Umbelliferone 8-prenyltransferase; MS, Marmesin synthase; PS, Psoralen synthase; P-8-M, Psoralen 8-monoooxgenase; P-5-M, Psoralen 5-monoooxgenase; XMT, Xanthotoxiol O-methyltransferase; BMT, Bergaptol O-methyltransferase; CS, Columbianetin synthase; AS, Angelicin synthase. The compounds identified in P. praeruptorum are marked with red characters.
